iSDY_1059: Transport
Organism: Shigella dysenteriae Sd197
14 reactions and 7 genes.

- H+ [periplasm] + Octadecenoate (n-C18:1) [periplasm] => H+ [cytosol] + Octadecenoate (n-C18:1) [cytosol]. Octadecenoate transport via proton symport, encoded by vacJ.
- Glycine betaine [periplasm] + H+ [periplasm] <=> Glycine betaine [cytosol] + H+ [cytosol]. Glycine betaine transport via proton symport (periplasm), encoded by proP.
- N Ribosylnicotinamide [periplasm] => N Ribosylnicotinamide [cytosol]. Nicotinamide riboside transport, encoded by pnuC.
- H+ [periplasm] + Hexadecanoate (n-C16:0) [periplasm] => H+ [cytosol] + Hexadecanoate (n-C16:0) [cytosol]. Hexadecanoate transport via proton symport, encoded by fadL.
- H+ [periplasm] + Octadecanoate (n-C18:0) [periplasm] => H+ [cytosol] + Octadecanoate (n-C18:0) [cytosol]. Octadecanoate transport via proton symport, encoded by vacJ.
- L-gulonate [extracellular space] <=> L-gulonate [periplasm]. L-gulonate transport, encoded by ompC.
- 1-deoxy-D-xylulose [extracellular space] <=> 1-deoxy-D-xylulose [periplasm]. 1-deoxy-d-xyluose transport, encoded by ompC.
- H+ [periplasm] + Tetradecanoate (n-C14:0) [periplasm] => H+ [cytosol] + Tetradecanoate (n-C14:0) [cytosol]. Tetradecanoate transport via proton symport, encoded by yfdC.
- Dodecanoate (n-C12:0) [periplasm] + H+ [periplasm] => Dodecanoate (n-C12:0) [cytosol] + H+ [cytosol]. Dodecanoate transport via proton symport, encoded by yfdC.
- H+ [periplasm] + Myo-Inositol [periplasm] => H+ [cytosol] + Myo-Inositol [cytosol]. Myo-inositol transport, no gene assigned.
- H+ [extracellular space] + Myo-Inositol [extracellular space] <=> H+ [cytosol] + Myo-Inositol [cytosol]. Inositol transport in via proton symport, no gene assigned.
- Tricarballylate [extracellular space] => Tricarballylate [periplasm]. Tricarballylate transport into periplasm, no gene assigned.
- L-Leucine [periplasm] + Sodium [periplasm] <=> L-Leucine [cytosol] + Sodium [cytosol]. L-leucine transport in via sodium symport, encoded by brnQ.
- 4-Hydroxy-L-threonine [extracellular space] <=> 4-Hydroxy-L-threonine [periplasm]. 4-hydroxy-L-threonine transport, encoded by ompC.